What Happens to the Immune Microenvironment After PD-1 Inhibitor Therapy?
What Happens to the Immune Microenvironment After PD-1 Inhibitor Therapy?. Qingyi Wang, et al. Front Immunol. 2021;12:773168. PMC8733588, F2

Key mechanisms of resistance to anti-PD-1 inhibitors. The mechanisms of resistance including internal and external causes. The internal causes focus on the inherent characteristics of tumor cells, it includes defective tumor immunorecognition, epigenetic regulation, abnormal oncogenic signaling, and IFN-γ signal pathway. The external causes are mainly emanated from the tumor microenvironment, such as exhaustion of T cells, immunosuppressive cells and cytokines, tumor metabolites, new immune checkpoints, and intestinal microflora. B2M, B2-microglobulin; LAG3, lymphocyte-activation gene 3; TIM3, T cell immunoglobulin and mucin domain-containing molecule 3; VEGF, vascular endothelial growth factor; JAK, Janus kinase.

Possible Homo sapiens genes, matched automatically to the figure's text: CCL3, CCL2, LAG3
